S-disulfanyl-L-cysteine oxidoreductase
EC 1.8.2.6
Class: Oxidoreductases > Acting on a sulfur group of donors > With a cytochrome as acceptor
Systematic name: [SoxY protein]-S-disulfanyl-L-cysteine:cytochrome-c oxidoreductase
Also called: SoxCD; sulfur dehydrogenase

[Reaction]
[SoxY protein]-S-disulfanyl-L-cysteine + 6 ferricytochrome c + 3 H2O = [SoxY protein]-S-sulfosulfanyl-L-cysteine + 6 ferrocytochrome c + 6 H+

[Reactions in KEGG]
[SoxY protein]-S-disulfanyl-L-cysteine + 6 Ferricytochrome c + 3 H2O <=> [SoxY protein]-S-sulfosulfanyl-L-cysteine + 6 Ferrocytochrome c + 6 H+ (R11971)

[Substrates]
[SoxY protein]-S-disulfanyl-L-cysteine; ferricytochrome c; H2O

[Products]
[SoxY protein]-S-sulfosulfanyl-L-cysteine; ferrocytochrome c; H+

[Pathways]
Sulfur metabolism (map00920)

[Comment]
The enzyme is part of the Sox enzyme system, which participates in a bacterial thiosulfate oxidation pathway that produces sulfate. The enzyme from the bacterium Paracoccus pantotrophus contains a molybdoprotein component and a diheme c-type cytochrome component. The enzyme successively oxidizes the outer sulfur atom in [SoxY protein]-S-disulfanyl-L-cysteine, using three water molecules and forming [SoxY protein]-S-sulfosulfanyl-L-cysteine. During the process, six electrons are transferred to the electron chain via cytochrome c.

[Orthologs]
S-disulfanyl-L-cysteine oxidoreductase SoxD (soxD, K22622)

[History]
EC 1.8.2.6 created 2018

[References]
Friedrich CG et al. Oxidation of reduced inorganic sulfur compounds by bacteria: emergence of a common mechanism? Appl Environ Microbiol 67:2873-82 (2001) PMID:11425697
Bardischewsky F et al. Sulfur dehydrogenase of Paracoccus pantotrophus: the heme-2 domain of the molybdoprotein cytochrome c complex is dispensable for catalytic activity. Biochemistry 44:7024-34 (2005) PMID:15865447
Grabarczyk DB and Berks BC. Intermediates in the Sox sulfur oxidation pathway are bound to a sulfane conjugate of the carrier protein SoxYZ. PLoS One 12:e0173395 (2017) PMID:28257465
